Carcinoma in situ of uterine cervix
Organism: Homo sapiens
Source: DisGeNet, disease

Members (6):
1. FGFR3, HRAS, KRAS, MTHFR, POU4F1, TP53